ATL3 (atlastin GTPase 3)
Signalling relations curated in SPIKE. Organism: Homo sapiens.

Interacts with: YWHAZ [PMID 15161933]